Organism: Mus musculus
Source: PhosphoSitePlus regulatory sites

Modified sites with a known effect (3):
- S1120 phosphorylation: PIQSSVNsSPVLKTK | function: molecular association, regulation | process: cytoskeletal reorganization | note: S1120 T1341 AA mutant -fewer cold-stable kinetochore-microtubule attachments and lacks tension | PMID 23857768
- S1121 phosphorylation: IQSSVNSsPVLKTKP | function: molecular association, regulation; enzymatic activity, inhibited; activity, inhibited | process: cell cycle regulation; chromatin organization, altered; cell growth, inhibited; cell growth, induced; apoptosis, inhibited; cell growth, altered | protein binding: CCNB1 (induced) | PMID 16030258; 18232736; 19124608; 22814604; 36450246
- T1341 phosphorylation: EEEGPPCtPKPPGRA | function: molecular association, regulation | process: cytoskeletal reorganization | note: S1120 T1341 AA mutant -fewer cold-stable kinetochore-microtubule attachments and lacks tension | PMID 23857768

Protein: Espl1 (extra spindle pole bodies 1, separase)
Protein type: EC 3.4.22.49; Protease
UniProt: P60330
